Reaction: UDPglucuronate + Tigogenin <-> UDP + Tigogenin beta-D-glucuronide (SABIO-RK)

Homo sapiens: glucuronosyltransferase (EC 2.4.1.17), UGT1A4 (P22310). Source: UDP-glucuronosyltransferase 1A4 polymorphisms in a Japanese population and kinetics of clozapine glucuronidation (PMID 15708967).
  - Tigogenin + UDPglucuronate => Tigogenin beta-D-glucuronide + UDP; tissue liver; rate law Michaelis-Menten; recombinant; pH 8.4, 37 °C; Vmax 2.643e-09 mol s^-1 g^-1, concentration(unknown compound) 1 to 1.5 mg/ml, concentration(Tigogenin) 0 to 0.0005 M, Km(Tigogenin) 7.8e-06 M, concentration(UDPglucuronate) 0.0005 M
  - UDPglucuronate + Tigogenin => UDP + Tigogenin beta-D-glucuronide; tissue liver